Reaction: H2O + Sedoheptulose 1,7-bisphosphate <-> Phosphate + Sedoheptulose 7-phosphate (SABIO-RK)

Spinacia oleracea: sedoheptulose-bisphosphatase (EC 3.1.3.37), O20252. Source: pH and kinetic studies of chloroplast sedoheptulose-1,7-bisphosphatase from spinach (Spinacia oleracea) (PMID 2844169).
  Sedoheptulose 1,7-bisphosphate + H2O => Sedoheptulose 7-phosphate + Phosphate; cofactor Mg2+; rate law Michaelis-Menten; pH 8.2, 30 °C; concentration(Sedoheptulose 1,7-bisphosphate) 0 to 0.0001 M, kcat 0.84 s^-1, concentration(Mg2+) 0.01 M, Km(Sedoheptulose 1,7-bisphosphate) 0.00018 M, kcat/Km(Sedoheptulose 1,7-bisphosphate) 4600 M^-1 s^-1
  H2O + Sedoheptulose 1,7-bisphosphate => Phosphate + Sedoheptulose 7-phosphate; cofactor Mg2+; rate law Michaelis-Menten; pH 8.2, 30 °C; Km(Sedoheptulose 1,7-bisphosphate) 5e-05 M, concentration(Sedoheptulose 1,7-bisphosphate) 0 to 0.003 M, kcat/Km(Sedoheptulose 1,7-bisphosphate) 1.62e+06 M^-1 s^-1, concentration(Mg2+) 0 to 0.01 M, kcat 81 s^-1
  Sedoheptulose 1,7-bisphosphate + H2O => Sedoheptulose 7-phosphate + Phosphate; inhibited by Fructose 2,6-bisphosphate; cofactor Mg2+; rate law Competitive inhibition; pH 8.2, 30 °C; Ki(Fructose 2,6-bisphosphate) 0.0285 M, concentration(Mg2+) 0.01 M
Spinacia oleracea: sedoheptulose-bisphosphatase (EC 3.1.3.37), O20252. Source: Action of calcium ions on spinach (Spinacia oleracea) chloroplast fructose bisphosphatase and other enzymes of the Calvin cycle (PMID 6258561).
  Sedoheptulose 1,7-bisphosphate + H2O => Sedoheptulose 7-phosphate + Phosphate; tissue leaf; cofactor Mg2+
  H2O + Sedoheptulose 1,7-bisphosphate => Phosphate + Sedoheptulose 7-phosphate; tissue leaf; cofactor Mg2+
Synechococcus elongatus: sedoheptulose-bisphosphatase (EC 3.1.3.37), Synpcc7942_0505 (Q31QY2). Source: Molecular characterization and resistance to hydrogen peroxide of two fructose-1,6-bisphosphatases from Synechococcus PCC 7942 (PMID 8837735).
  Sedoheptulose 1,7-bisphosphate + H2O => Phosphate + Sedoheptulose 7-phosphate; cofactor Mg2+; rate law Michaelis-Menten; Km(Sedoheptulose 1,7-bisphosphate) 0.000118 ± 5.5e-06 M, concentration(Sedoheptulose 1,7-bisphosphate) 0 to 0.001 M, concentration(Mg2+) 0.01 M
Triticum aestivum: sedoheptulose-bisphosphatase (EC 3.1.3.37), P46285. Source: Activation of wheat chloroplast sedoheptulose bisphosphatase: a continuous spectrophotometric assay (PMID 6287934).
  H2O + Sedoheptulose 1,7-bisphosphate => Sedoheptulose 7-phosphate + Phosphate; cofactor Mg2+; pH 8.2, 20 °C; concentration(unknown compound) 0.00115 mg/ml, concentration(Mg2+) 0.01 M, concentration(Sedoheptulose 1,7-bisphosphate) 2e-06 to 7e-05 M, Km(Sedoheptulose 1,7-bisphosphate) 1.33e-05 M
  Sedoheptulose 1,7-bisphosphate + H2O => Sedoheptulose 7-phosphate + Phosphate; cofactor Mg2+
Triticum aestivum: sedoheptulose-bisphosphatase (EC 3.1.3.37), P46285. Source: Sedoheptulose-1,7-bisphosphatase from wheat chloroplasts (PMID 6296616).
  Sedoheptulose 1,7-bisphosphate + H2O => Phosphate + Sedoheptulose 7-phosphate; tissue leaf; cofactor Mg2+; rate law Michaelis-Menten; pH 8.2, 20 °C; concentration(Sedoheptulose 1,7-bisphosphate) 0 to 0.002 M, Km(Sedoheptulose 1,7-bisphosphate) 1.4e-05 M, concentration(Mg2+) 0.01 M, concentration(unknown compound) 8.334e-06 katal l^-1
  H2O + Sedoheptulose 1,7-bisphosphate => Sedoheptulose 7-phosphate + Phosphate; tissue leaf; inhibited by Ca2+; cofactor Mg2+
  Sedoheptulose 1,7-bisphosphate + H2O => Phosphate + Sedoheptulose 7-phosphate; tissue leaf; cofactor Mg2+; rate law Competitive product inhibition; pH 8.2, 20 °C; concentration(unknown compound) 8.334e-06 katal l^-1, concentration(Sedoheptulose 1,7-bisphosphate) 0 to 0.002 M, concentration(Mg2+) 0.01 M, Ki(Phosphate) 0.0022 M
Triticum aestivum: sedoheptulose-bisphosphatase (EC 3.1.3.37), P46285. Source: Regulation of photosynthetic carbon metabolism. The effect of inorganic phosphate on stromal sedoheptulose-1,7-bisphosphatase (PMID 6301819).
  H2O + Sedoheptulose 1,7-bisphosphate => Phosphate + Sedoheptulose 7-phosphate; tissue leaf; rate law Competitive product inhibition; pH 8.2; Km(Sedoheptulose 1,7-bisphosphate) 1.75e-05 M, concentration(Phosphate) 0.005 M, concentration(Sedoheptulose 1,7-bisphosphate) 1e-05 to 0.0001 M, Kd(Sedoheptulose 1,7-bisphosphate) 0.000106 M
  H2O + Sedoheptulose 1,7-bisphosphate => Sedoheptulose 7-phosphate + Phosphate; tissue leaf; rate law Competitive product inhibition; pH 8.2; Km(Sedoheptulose 1,7-bisphosphate) 3.35e-05 M, concentration(Phosphate) 0.01 M, Kd(Sedoheptulose 1,7-bisphosphate) 0.000175 M, concentration(Sedoheptulose 1,7-bisphosphate) 1e-05 to 0.0002 M
  Sedoheptulose 1,7-bisphosphate + H2O => Sedoheptulose 7-phosphate + Phosphate; tissue leaf; rate law Michaelis-Menten; pH 8.2; concentration(Sedoheptulose 1,7-bisphosphate) 1e-05 to 0.0002 M, Km(Sedoheptulose 1,7-bisphosphate) 1.33e-05 M, Kd(Sedoheptulose 1,7-bisphosphate) 6.9e-05 M